Organism: Homo sapiens
Source: miRTarBase
Content: experimentally tested microRNA to target interactions; genes are those of the organism named

Repressed targets with strong evidence (13):
- ABCC2 (ATP binding cassette subfamily C member 2): Immunohistochemistry, Luciferase reporter assay, qRT-PCR, Western blot (site ACCCAUGAACCUACUACCCAGGUUA); PMID 28386339
- CCND1 (cyclin D1): Luciferase reporter assay, qRT-PCR, Western blot (site CUGCAGCCAGCUCACGUCCAGGUUC); PMID 24440705
- ERGIC3 (ERGIC and golgi 3): GFP reporter assay (site ccucggucagccccagccccagguugauaaaauc, ccucggucagccccagcccgacagugauaaaauc); PMID 23212913
- HMGA2 (high mobility group AT-hook 2): Luciferase reporter assay, qRT-PCR, Western blot; PMID 26341146
- HMGB2 (high mobility group box 2): Luciferase reporter assay (site uacuuuuaaaaaaugCAGGUUg); PMID 36445573
- MAPK1 (mitogen-activated protein kinase 1): Luciferase reporter assay, Immunoprecipitaion (IP), qRT-PCR (site UCCUCCAGGGUUGCACCAGGUUU); PMID 32494004
- PAPPA (pappalysin 1): ChIP-seq, ELISA, Luciferase reporter assay, Microarray, qRT-PCR, Western blot (site UCAGCUACCUCCCUUCCAGGUUC, UCAGCUACCUCCGGGAGUUUCCC); PMID 23821525
- PCBP1 (poly(rC) binding protein 1): Immunohistochemistry, Luciferase reporter assay, qRT-PCR, Western blot; PMID 27648147
- RHOA (ras homolog family member A): Immunohistochemistry, Luciferase reporter assay, Western blot; PMID 27524906
- SMARCD1 (SWI/SNF related BAF chromatin remodeling complex subunit D1): ChIP-seq, Luciferase reporter assay, Microarray, qRT-PCR, Western blot (site GGAGAGCCTCACATTCTTCTTCCAGGTTG); PMID 25503559
- TGFA (transforming growth factor alpha): Luciferase reporter assay; PMID 26843615
- TGFBR1 (transforming growth factor beta receptor 1): Luciferase reporter assay, Western blot (site UUGUCAGAGCAUUCUCCAGGUUU, UUGUCAGAGCAUUCUCUAGGUUU); PMID 26714817
- TNKS2 (tankyrase 2): Luciferase reporter assay, qRT-PCR, Western blot (site UCCAGGUU); Luciferase reporter assay, Western blotting; PMID 27506313, 31858324

Weak evidence from HITS-CLIP, PMID 19536157 (4):
- TIMCC (TIM double twin CX3C motif chaperone)
- CRAMP1 (cramped chromatin regulator 1)
- KLHL26 (kelch like family member 26)
- PPP1R26 (protein phosphatase 1 regulatory subunit 26)

Weak evidence from HITS-CLIP, PMID 22927820 (1):
- SYT15 (synaptotagmin 15)

Weak evidence from HITS-CLIP, PMID 23313552 (16):
- EIF3L (eukaryotic translation initiation factor 3 subunit L)
- ZNF117 (zinc finger protein 117)
- LRIG2 (leucine rich repeats and immunoglobulin like domains 2)
- RAB33B (RAB33B, member RAS oncogene family)
- ZNF681 (zinc finger protein 681)
- ZNF737 (zinc finger protein 737)
- CCDC77 (coiled-coil domain containing 77)
- SPAST (spastin)
- PRR13 (proline rich 13)
- HNRNPA1L2 (heterogeneous nuclear ribonucleoprotein A1 like 2)
- ZNF845 (zinc finger protein 845)
- ZNF548 (zinc finger protein 548)
- ZNF417 (zinc finger protein 417)
- ZMYM1 (zinc finger MYM-type containing 1)
- HAVCR1 (hepatitis A virus cellular receptor 1)
- MOCS3 (molybdenum cofactor synthesis 3)

Weak evidence from HITS-CLIP, PMID 23706177 (3):
TRMT9B, IBA57, SMS

Weak evidence from HITS-CLIP, PMID 23824327 (19):
- GREB1 (growth regulating estrogen receptor binding 1)
- HINT1 (histidine triad nucleotide binding protein 1)
- IFT54 (intraflagellar transport 54)
- IRGQ (immunity related GTPase Q)
- KLHL42 (kelch like family member 42)
- LILRA2 (leukocyte immunoglobulin like receptor A2)
- LONRF2 (LON peptidase N-terminal domain and ring finger 2)
- MYO5A (myosin VA)
- PATJ (PATJ crumbs cell polarity complex component)
- PLCE1 (phospholipase C epsilon 1)
- RAB36 (RAB36, member RAS oncogene family)
- SRM (spermidine synthase)
- TMEM59 (transmembrane protein 59)
- TRIM63 (tripartite motif containing 63)
- ZNF500 (zinc finger protein 500)
- ZNF554 (zinc finger protein 554)
- ZNF674 (zinc finger protein 674)
- ZNF766 (zinc finger protein 766)
- ZNF891 (zinc finger protein 891)

Weak evidence from HITS-CLIP, PMID 27418678 (3):
- CERS4 (ceramide synthase 4)
- CASTOR2 (cytosolic arginine sensor for mTORC1 subunit 2)
- EI24 (EI24 autophagy associated transmembrane protein)

Weak evidence from PAR-CLIP, PMID 20371350 (7):
- CREBZF (CREB/ATF bZIP transcription factor)
- PAPLN (papilin, proteoglycan like sulfated glycoprotein)
- DNAJC24 (DnaJ heat shock protein family (Hsp40) member C24)
- CKAP2 (cytoskeleton associated protein 2)
- NUS1 (NUS1 dehydrodolichyl diphosphate synthase subunit)
- MTMR3 (myotubularin related protein 3)
- RBPJ (recombination signal binding protein for immunoglobulin kappa J region)

Weak evidence from PAR-CLIP, PMID 21572407 (7):
PPM1L, ENTPD5, SUOX, ABL2, NXPE3, CNBP, KLF13

Weak evidence from PAR-CLIP, PMID 22012620 (6):
CLASP1, ERN1, HES2, ICOSLG, MAP3K9, TRIM72

Weak evidence from PAR-CLIP, PMID 22100165 (5):
MYH9, RBM7, SLC35E2A, SPTY2D1, TSPAN15

Weak evidence from PAR-CLIP, PMID 23446348 (16):
- CDC14B (cell division cycle 14B)
- CDK19 (cyclin dependent kinase 19)
- CERT1 (ceramide transporter 1)
- DFFA (DNA fragmentation factor subunit alpha)
- EBNA1BP2 (EBNA1 binding protein 2)
- IRAK4 (interleukin 1 receptor associated kinase 4)
- MAPK1IP1L (mitogen-activated protein kinase 1 interacting protein 1 like)
- MTRNR2L1 (MT-RNR2 like 1 (pseudogene))
- MTRNR2L7 (MT-RNR2 like 7 (pseudogene))
- NCKIPSD (NCK interacting protein with SH3 domain)
- PRNP (prion protein (Kanno blood group))
- RAD51 (RAD51 recombinase)
- RSRC1 (arginine and serine rich coiled-coil 1)
- ZNF250 (zinc finger protein 250)
- ZNF641 (zinc finger protein 641)
- ZNF860 (zinc finger protein 860)

Weak evidence from PAR-CLIP, PMID 23592263 (29):
- ZNF490 (zinc finger protein 490)
- RSRC2 (arginine and serine rich coiled-coil 2)
- CLSPN (claspin)
- GNB2 (G protein subunit beta 2)
- KBTBD12 (kelch repeat and BTB domain containing 12)
- SIGLEC14 (sialic acid binding Ig like lectin 14)
- CXCL16 (C-X-C motif chemokine ligand 16)
- SLC35F6 (solute carrier family 35 member F6)
- DISC1 (DISC1 scaffold protein)
- SNRPD3 (small nuclear ribonucleoprotein D3 polypeptide)
- ZNF394 (zinc finger protein 394)
- QDPR (quinoid dihydropteridine reductase)
- SRRD (SRR1 domain containing)
- NUFIP2 (nuclear FMR1 interacting protein 2)
- FADS6 (fatty acid desaturase 6)
- NOA1 (nitric oxide associated 1)
- TSEN34 (tRNA splicing endonuclease subunit 34)
- KLLN (killin, p53 regulated DNA replication inhibitor)
- ATP5MJ (ATP synthase membrane subunit j)
- MORN4 (MORN repeat containing 4)
- XKR4 (XK related 4)
- OTULINL (OTU deubiquitinase with linear linkage specificity like)
- GPRASP3 (G protein-coupled receptor associated sorting protein family member 3)
- CYP20A1 (cytochrome P450 family 20 subfamily A member 1)
- NFASC (neurofascin)
- TASOR (transcription activation suppressor)
- RCSD1 (RCSD domain containing 1)
- CLCC1 (chloride channel CLIC like 1)
- PPIC (peptidylprolyl isomerase C)

Weak evidence from PAR-CLIP, PMID 24398324 (1):
H2BC5

Weak evidence from PAR-CLIP, PMID 26701625 (22):
- C11orf98 (chromosome 11 open reading frame 98)
- C17orf75 (chromosome 17 open reading frame 75)
- CHST1 (carbohydrate sulfotransferase 1)
- FAHD1 (FAH domain containing oxaloacetate decarboxylase 1)
- GEN1 (GEN1 structure-specific endonuclease)
- LMNB2 (lamin B2)
- MICB (MHC class I polypeptide-related sequence B)
- PCCB (propionyl-CoA carboxylase subunit beta)
- PELP1 (proline, glutamate and leucine rich protein 1)
- PGBD4 (piggyBac transposable element derived 4)
- RBM28 (RNA binding motif protein 28)
- RBM38 (RNA binding motif protein 38)
- SPEM1 (spermatid maturation 1)
- TERF1 (telomeric repeat binding factor 1)
- TMEM167A (transmembrane protein 167A)
- TTC9C (tetratricopeptide repeat domain 9C)
- ULK2 (unc-51 like autophagy activating kinase 2)
- ZBTB3 (zinc finger and BTB domain containing 3)
- ZNF175 (zinc finger protein 175)
- ZNF570 (zinc finger protein 570)
- ZNF726 (zinc finger protein 726)
- ZYG11A (zyg-11 family member A, cell cycle regulator)

Weak evidence from PAR-CLIP, PMID 27292025 (64):
ABCG8, ARHGAP29, ASPA, BMP3, BRIP1, C6orf132, CAB39, CBFA2T2, CDC42EP4, CDR1, COL9A2, DDX19B, DMKN, DPPA4, EEF2K, ESF1, FAM241A, FBXO48, FDXACB1, FOXK1, FOXP4, GCNT3, GLP2R, GOLGA3, HARBI1,
HOMEZ, LPAR2, MRNIP, MRPS10, MRPS23, MTURN, MYOM2, NFAT5, NOL9, NUDT19, NUP205, PCF11, PDZD8, PLEKHG3, PLXNA3, PPP1R15A, PPP1R3G, RANBP6, RAP2B, RASA4, RBMS2, RIF1, RILPL1, RPL18A, SCRG1,
SDHAF1, SENP5, SLC10A6, SPCS3, TGS1, TMPRSS12, TNNI1, TRMO, VPS53, XTBD1, ZNF124, ZNF549, ZNF607, ZNF699

microRNA: hsa-miR-490-3p
